glycolysis I

Organism: Homo sapiens
Source: HumanCyc (Pathway Commons 12) GLYCOLYSIS

General Background Glycolysis, which was first studied as a pathway for the utilization of glucose, is one of the components of central metabolism, the other two being the pentose phosphate pathway and the tca. As such, its functioning is essential under all conditions of growth because it produces six (beta-D-glucose 6-phosphate, D-fructose 6-phosphate, dihydroxyacetone phosphate, 3-phospho-D-glycerate, phosphoenolpyruvate, and pyruvate) of the 13 precursor metabolites that are the starting materials for the biosynthesis of building blocks for macromolecules and other needed small molecules. Glycolysis has evolved to fulfill two essential functions: i) it oxidizes hexoses to generate ATP, reductants and pyruvate, and ii) being an amphibolic pathway (pathway that involves both catabolism and anabolism), it can reversibly produce hexoses from various low-molecular weight molecules. Because various degradation pathways feed into glycolysis at many different points, glycolysis or portions of it run in the forward or reverse direction, depending on the carbon source being utilized, in order to satisfy the cell's need for precursor metabolites and energy. This switching of direction is possible because all but two of the enzymatic reactions comprising glycolysis are reversible, and the conversions catalyzed by the two exceptions are rendered functionally reversible by other enzymes (fructose-1,6-bisphosphatase and pepsynth-cplx) that catalyze different irreversible reactions flowing in the opposite direction. About This Pathway This pathway diagram describes the well characterized glycolysis pathway as a source of carbon and energy. Other substrates may enter glycolysis at different stages. For example, the sugars and sugar alcohols allose, sorbose, mannitol, sorbitol, D-mannose and sucrose, which are processed into D-fructose 6-phosphate, enter the pathway at that stage.

Steps in order:

(1) beta-D-glucose 6-phosphate ↔ D-fructose 6-phosphate
Reaction: beta-D-glucose 6-phosphate <=> D-fructose 6-phosphate
Takes place in: cytosol
Enzyme or catalyst: GPI (EC 5.3.1.9)
Next: step 2

(2) ATP + D-fructose 6-phosphate → ADP + fructose-1,6-bisphosphate + H+
Reaction: ATP + D-fructose 6-phosphate → ADP + fructose-1,6-bisphosphate + H+
Takes place in: cytosol
Enzyme or catalyst: PFK-A (PFKM) [cytoplasm] | PFK-C (PFKP) [cytoplasm] | PFK-B (PFKL) [cytoplasm] (EC 2.7.1.11)
Next: step 4, step 3

(3) fructose-1,6-bisphosphate + H2O → D-fructose 6-phosphate + phosphate
Reaction: fructose-1,6-bisphosphate + H2O → D-fructose 6-phosphate + phosphate
Takes place in: cytosol
Enzyme or catalyst: Fructose-1,6-bisphosphatase isozyme 2 (FBP2) | Fructose-1,6-bisphosphatase 1 (FBP1) (EC 3.1.3.11)
Next: step 2

(4) fructose-1,6-bisphosphate ↔ dihydroxyacetone phosphate + D-glyceraldehyde 3-phosphate
Reaction: fructose-1,6-bisphosphate <=> D-glyceraldehyde 3-phosphate + dihydroxyacetone phosphate
Takes place in: cytosol
Enzyme or catalyst: Fructose-bisphosphate aldolase C | fructose-bisphosphate aldolase B | Fructose-bisphosphate aldolase A (EC 4.1.2.13)
Where:
  fructose-bisphosphate aldolase B = complex of 4 Fructose-bisphosphate aldolase B (ALDOB)
  Fructose-bisphosphate aldolase A = complex of 4 Fructose-bisphosphate aldolase A (ALDOA)
PMID: 4982047, 2649152
Next: step 6, step 5

(5) D-glyceraldehyde 3-phosphate ↔ dihydroxyacetone phosphate
Reaction: dihydroxyacetone phosphate → D-glyceraldehyde 3-phosphate
Takes place in: cytosol
Enzyme or catalyst: TIM | TIM (HS17626-MONOMER) | TIM (HS16708-MONOMER) (EC 5.3.1.1)
Where:
  TIM = complex of 2 TIM (TPI1)
PMID: 999838
Next: step 6

(6) D-glyceraldehyde 3-phosphate + NAD+ + phosphate ↔ 1,3-bisphospho-D-glycerate + NADH + H+
Reaction: D-glyceraldehyde 3-phosphate + NAD+ + phosphate <=> NADH + H+ + 1,3-bisphospho-D-glycerate
Takes place in: cytosol
Enzyme or catalyst: Glyceraldehyde-3-phosphate dehydrogenase, testis-specific (GAPDHS) | GAPDH | GAPDH (HS16973-MONOMER) | GAPDH (HS17733-MONOMER) | GAPDH (HS17313-MONOMER) | GAPDH (HS17391-MONOMER) | GAPDH (HS17569-MONOMER) | GAPDH (HS17738-MONOMER) | GAPDH (HS17086-MONOMER) | GAPDH (HS15058-MONOMER) | GAPDH (HS17248-MONOMER) (EC 1.2.1.12)
Where:
  GAPDH = complex of 4 glyceraldehyde-3-phosphate dehydrogenase monomer (GAPDH)
PMID: 3170585
Next: step 7

(7) 3-phospho-D-glycerate + ATP ↔ 1,3-bisphospho-D-glycerate + ADP
Reaction: ATP + 3-phospho-D-glycerate <=> ADP + 1,3-bisphospho-D-glycerate
Takes place in: cytosol
Enzyme or catalyst: phosphoglycerate kinase (HS16267-MONOMER) | Phosphoglycerate kinase 2 (PGK2) | PRP 2 (PGK1) (EC 2.7.2.3)
Next: step 8

(8) 3-phospho-D-glycerate ↔ 2-phospho-D-glycerate
Reaction: 3-phospho-D-glycerate <=> 2-phospho-D-glycerate
Takes place in: cytosol
Enzyme or catalyst: phosphoglycerate mutase | GHAP (VCAN) [proteinaceous extracellular matrix] | PGAM-B (PGAM1) | EC_5.4.2.4 (PGAM-B) | BPGM | DJ834A16.1 (FRAGMENT) | PGAM-M (PGAM2) (EC 5.4.2.1)
Next: step 9

(9) 2-phospho-D-glycerate ↔ phosphoenolpyruvate + H2O
Reaction: 2-phospho-D-glycerate <=> H2O + phosphoenolpyruvate
Takes place in: cytosol
Enzyme or catalyst: MBP-1 | MSE | NSE (ENO2) [cytoplasm] (EC 4.2.1.11)
Where:
  MBP-1 = complex of 2 MBP-1 (ENO1)
  MSE = complex of 2 MSE (ENO3)
Next: step 10

(10) pyruvate + ATP ↔ phosphoenolpyruvate + ADP + H+
Reaction: ADP + H+ + phosphoenolpyruvate → ATP + pyruvate
Takes place in: cytosol
Enzyme or catalyst: Pyruvate kinase isozymes R/L (PKLR) | CTHBP (PKM) (EC 2.7.1.40)
Next: step 11

(11) pyruvate + ATP + H2O → phosphoenolpyruvate + AMP + phosphate + 2 H+
Reaction: ATP + H2O + pyruvate → 2 H+ + phosphate + phosphoenolpyruvate + AMP
Takes place in: cytosol
EC 2.7.9.2
Next: step 10

Members (37): ALDOA, ALDOB, BPGM, DJ834A16.1 (FRAGMENT), ENO1, ENO2, ENO3, FBP1, FBP2, GAPDH, GAPDHS, GPI, HS15058-MONOMER, HS16267-MONOMER, HS16708-MONOMER, HS16973-MONOMER, HS17086-MONOMER, HS17248-MONOMER, HS17313-MONOMER, HS17391-MONOMER, HS17569-MONOMER, HS17626-MONOMER, HS17733-MONOMER, HS17738-MONOMER, PFKL, PFKM, PFKP, PGAM-B, PGAM1, PGAM2, PGK1, PGK2, PKLR, PKM, TPI1, VCAN, phosphoglycerate mutase